tert-Butylhydroperoxide
Danio rerio, Comparative Toxicogenomics Database, MeSH D020122

Tert-Butylhydroperoxide results in increased expression of mRNA:
- gadd45bb, hmox1a, hsp70.3, prdx1 (PMID 28212397)
- gclc, gpx1a, gstp1.2 (PMID 19233942)
- gpx1a (PMID 31858786)

Tert-Butylhydroperoxide affects the expression of mRNA:
- gpx1a, sod2 (PMID 28212397)

Tert-Butylhydroperoxide results in increased expression of:
- gstp1.2 (PMID 31858786)

Interactions in context:
- NFE2L2A protein affects the reaction [tert-Butylhydroperoxide results in increased expression of GCLC mRNA] (PMID 19233942)
- NFE2L2A protein affects the reaction [tert-Butylhydroperoxide results in increased expression of GPX1 mRNA] (PMID 19233942)
- NFE2L2A protein affects the reaction [tert-Butylhydroperoxide results in increased expression of GPX1A mRNA] (PMID 31858786)
- [2-tert-butylhydroquinone co-treated with tert-Butylhydroperoxide] results in increased expression of GSR mRNA (PMID 31470549)
- NFE2L2A protein affects the reaction [tert-Butylhydroperoxide results in increased expression of GSTP1] (PMID 31858786)
- NFE2L2A protein affects the reaction [tert-Butylhydroperoxide results in increased expression of GSTP1 mRNA] (PMID 19233942)
- NFE2L2A protein affects the susceptibility to tert-Butylhydroperoxide (PMID 19233942)
- NFE2L2A protein results in decreased susceptibility to tert-Butylhydroperoxide (PMID 31858786)
- NFE2L2A results in decreased susceptibility to tert-Butylhydroperoxide (PMID 22174413)

Effects on cell and tissue processes:
- tert-Butylhydroperoxide affects embryo development, in Embryo, Nonmammalian (PMID 31470549)
- [tert-Butylhydroperoxide co-treated with 2-tert-butylhydroquinone] affects embryo development, in Embryo, Nonmammalian (PMID 31470549)
- [[tert-Butylhydroperoxide co-treated with 2-tert-butylhydroquinone] affects embryo development] which affects fin development, in Embryo, Nonmammalian, Animal Fins (PMID 31470549)
- 2-tert-butylhydroquinone promotes the reaction [tert-Butylhydroperoxide affects hatching], in Embryo, Nonmammalian (PMID 31470549)
- tert-Butylhydroperoxide affects hatching, in Embryo, Nonmammalian (PMID 31470549)
